ethanol degradation IV (PWY66-162)

Organism: Pseudomonas aeruginosa PAO1
Source: PAMDB

Proteins:
3-Oxopropanoate dehydrogenase (bauC, PA0130); probable aldehyde dehydrogenase (PA0219); probable aldehyde dehydrogenase (PA0366); probable aldehyde dehydrogenase (PA0747); probable aldehyde dehydrogenase (PA1027); probable aldehyde dehydrogenase (PA1601); probable aldehyde dehydrogenase (PA2125); probable aldehyde dehydrogenase (PA2217); probable aldehyde dehydrogenase (PA2378); probable aldehyde dehydrogenase (PA3504); 7-alpha-hydroxysteroid dehydrogenase (hdhA, PA4022); probable aldehyde dehydrogenase (PA4073); probable aldehyde dehydrogenase (PA4189); probable aldehyde dehydrogenase (PA4899); Gamma-glutamyl-gamma-aminobutyraldehyde dehydrogenase (puuC, PA5312); Catalase HPII (katE, PA2147); catalase (katB, PA4613); catalase (katA, PA4236); acetyl-coenzyme A synthetase acetate-CoA ligase (acsB, PA4733); Acetyl-coenzyme A synthetase (acs, PA0887); probable acetyl-coa synthetase (PA3568)

Metabolites:
ATP; coenzyme+A; acetyl-CoA; diphosphate; AMP; hydrogen+peroxide; ethanol; NAD+; H2O; acetaldehyde; acetate; NADH; H+

Reactions of these enzymes among the pathway's metabolites:
1. acetate + ATP + coenzyme A => acetyl-CoA + AMP + diphosphate; enzyme: acetyl-coenzyme A synthetase acetate-CoA ligase (acsB), probable acetyl-coa synthetase (PA3568)